Ortholog: monothiol glutaredoxin
KEGG ortholog K07390
Symbol: grxD, GLRX5

## Diseases
  Sideroblastic anemia (H00982)

## Functional classification
  KEGG Orthology (KO) > Brite Hierarchies > Protein families: genetic information processing > Chaperones and folding catalysts
  KEGG Orthology (KO) > Brite Hierarchies > Protein families: genetic information processing > Mitochondrial biogenesis
  Chaperones and folding catalysts > Protein folding catalysts > Protein disulfide isomerase
  Mitochondrial biogenesis > Mitochondrial quality control factors > Regulator of mitochondrial biogenesis > Proteins involved in Fe-S cluster biogenesis

## Genes in model organisms
  Homo sapiens (human): GLRX5
  Mus musculus (house mouse): Glrx5
  Drosophila melanogaster (fruit fly): Grx5
  Caenorhabditis elegans (nematode): glrx-5
  Saccharomyces cerevisiae (budding yeast): GRX5
  Arabidopsis thaliana (thale cress): CXIP1
  Escherichia coli K-12 MG1655: grxD
  Rattus norvegicus (rat): Glrx5
  Danio rerio (zebrafish): glrx5
  Schizosaccharomyces pombe (fission yeast): grx5
  Oryza sativa japonica (Japanese rice): GRXS7
  Pseudomonas aeruginosa PAO1: PA3533
  Synechocystis sp. PCC 6803: slr1846

## Cross-references
  COG: COG0278

## References
  Linares GR et al. Glutaredoxin 5 regulates osteoblast apoptosis by protecting against oxidative stress. Bone 44:795-804 (2009) doi:10.1016/j.bone.2009.01.003
  Rodriguez-Manzaneque MT et al. Grx5 is a mitochondrial glutaredoxin required for the activity of iron/sulfur enzymes. Mol Biol Cell 13:1109-21 (2002) doi:10.1091/mbc.01-10-0517
